# Chromium (III)
KEGG compound C19368
Also called: Chromium (III) ion

Properties:
- Formula: Cr
- Exact mass: 51.9405
- Mol weight: 51.9961

Pathways:
- Chemical carcinogenesis (map05204)

Classification:
- Carcinogens > Group 3: Not classifiable as to its carcinogenicity to humans > Compounds

Cross-references:
- CAS: 16065-83-1
- PubChem: 124490040
- ChEBI: 49544
- PDB-CCD: CR[PDBj]
